Candidate Homo sapiens genes, from OCR of the figure and alias matching: BAD, PTEN, SOX2, PDK1, MDM2, BAX, TSC1, TSC2, RHEB

Caption: AKT signaling pathway of lncRNAs in lung cancer.
Paper: Differential expression of long non-coding RNAs as diagnostic markers for lung cancer and other malignant tumors. Li Li, et al. Aging (Albany NY). 2021 Oct 31;13(20):23842-23867. PMC8580341, F6
Pathway figure: Differential expression of long non-coding RNAs as diagnostic markers for lung cancer and other malignant tumors
